# wapA to wapI operon

Organism: Bacillus subtilis 168
Source: SubtiWiki

Genes in order:
1. wapA (BSU_39230): cell wall-associated protein precursor
2. wapI (BSU_39220): immunity protein

Repressed by: degU, walR
Sigma factor: sigA
Activated by: yvrHb
